Curated chemical-gene interactions, Comparative Toxicogenomics Database
Organism: Rattus norvegicus

The compound results in increased expression of mRNA:
- Gja1, Hspa1a, Il1a, Il6, Kcnq1 (PMID 15159208)
- Cxcl2 (PMID 11708899)
- Nos2 (PMID 10484457)

The compound results in decreased expression of protein:
- Chat, Slc18a3 (PMID 22119111)
- Fshb, Lhb (PMID 20521886)
- Slc11a2 (PMID 15908475)

The compound results in decreased activity of protein:
- Cat (PMID 20521886)

The compound results in decreased expression of mRNA:
- Slc11a2 (PMID 15908475)

Interactions in context:
- Testosterone Propionate inhibits the reaction [the compound results in decreased activity of CAT protein] (PMID 20521886)
- Nicotine inhibits the reaction [the compound results in decreased expression of CHAT protein] (PMID 22119111)
- [the compound co-treated with Selenium co-treated with Vitamin E co-treated with Chromium] inhibits the reaction [Streptozocin results in decreased expression of IL10 protein] (PMID 15862027)
- [the compound co-treated with Selenium co-treated with Vitamin E co-treated with Chromium] results in increased expression of IL4 protein (PMID 15862027)
- the compound promotes the reaction [LEP protein results in increased expression of UCP1 protein] (PMID 16195403)
- the compound promotes the reaction [LEP protein results in increased phosphorylation of STAT3 protein] (PMID 16195403)
- the compound inhibits the reaction [the compound results in decreased expression of LHB protein] (PMID 20521886)
- [the compound co-treated with Iron] results in increased phosphorylation of MAPK1 protein (PMID 16728372)
- the compound results in increased phosphorylation of and results in increased activity of MAPK1 protein (PMID 14622970)
- [the compound co-treated with Iron] results in increased phosphorylation of MAPK3 protein (PMID 16728372)
- the compound results in increased phosphorylation of and results in increased activity of MAPK3 protein (PMID 14622970)
- the compound inhibits the reaction [2-Acetylaminofluorene results in increased expression of MKI67 protein] (PMID 15565650)
- the compound inhibits the reaction [2-Acetylaminofluorene results in increased expression of MT1A protein] (PMID 15565650)
- 1,3-dimethylthiourea inhibits the reaction [the compound results in increased expression of NOS2 mRNA] (PMID 10484457)
- the compound inhibits the reaction [1,2-Dimethylhydrazine results in increased expression of NOS2 mRNA] (PMID 18155637)
- the compound inhibits the reaction [2-Acetylaminofluorene results in increased expression of PCNA protein] (PMID 16352317)
- the compound inhibits the reaction [Diethylnitrosamine results in increased expression of PCNA protein] (PMID 16878318)
- Metals inhibits the reaction [SLC11A2 protein results in increased transport of the compound] (PMID 15908475)
- Nicotine inhibits the reaction [the compound results in decreased expression of SLC18A3 protein] (PMID 22119111)
- [the compound co-treated with Selenium co-treated with Vitamin E co-treated with Chromium] inhibits the reaction [Streptozocin results in increased expression of TNF protein] (PMID 15862027)
- the compound inhibits the reaction [1,2-Dimethylhydrazine results in increased expression of TP53 protein] (PMID 18155637)
- the compound promotes the reaction [2-Acetylaminofluorene results in increased expression of TP53 protein] (PMID 15565650)

Effects on cell and tissue processes:
- Testosterone Propionate inhibits the reaction [the compound results in decreased 3-beta-hydroxy-delta5-steroid dehydrogenase activity], in Testis (PMID 20521886)
- the compound results in decreased 3-beta-hydroxy-delta5-steroid dehydrogenase activity, in Testis (PMID 20521886)
- Testosterone Propionate inhibits the reaction [the compound results in decreased estradiol 17-beta-dehydrogenase activity], in Testis (PMID 20521886)
- the compound results in decreased estradiol 17-beta-dehydrogenase activity, in Testis (PMID 20521886)
- [the compound affects glutathione metabolic process] which results in decreased abundance of Glutathione, in Trachea, Epithelial Cells, Cells, Cultured (PMID 10484457)
- [[the compound co-treated with nickel sulfate] affects glutathione metabolic process] which results in decreased abundance of Glutathione, in Trachea, Epithelial Cells, Cells, Cultured (PMID 10484457)
- Testosterone Propionate inhibits the reaction [the compound results in decreased glutathione peroxidase activity], in Testis (PMID 20521886)
- the compound results in decreased glutathione peroxidase activity, in Testis (PMID 20521886)
- Testosterone Propionate inhibits the reaction [[the compound results in increased lipid oxidation] which results in increased abundance of Thiobarbituric Acid Reactive Substances], in Testis (PMID 20521886)
- the compound results in increased lipid oxidation, in Testis (PMID 20521886)
- [the compound results in increased lipid oxidation] which results in increased abundance of Thiobarbituric Acid Reactive Substances, in Testis (PMID 20521886)
- Testosterone Propionate inhibits the reaction [the compound results in decreased spermatogenesis], in Epididymis (PMID 20521886)
- the compound results in decreased spermatogenesis, in Epididymis (PMID 20521886)
- Testosterone Propionate inhibits the reaction [the compound results in decreased superoxide dismutase activity], in Testis (PMID 20521886)
- the compound results in decreased superoxide dismutase activity, in Testis (PMID 20521886)
- Testosterone Propionate inhibits the reaction [[the compound affects testosterone biosynthetic process] which results in decreased abundance of Testosterone], in Serum (PMID 20521886)
- [the compound affects testosterone biosynthetic process] which results in decreased abundance of Testosterone, in Serum (PMID 20521886)
- the compound results in increased vasoconstriction, in Pulmonary Artery (PMID 16079071)

Compound: Vanadium (MeSH D014639)
